Perception of itch via MRGPRX1-mediated signaling via G-alpha-q (phospholipase c-activating, IP3, DAG) following activation by BAM8-22 peptide from PENK (Human).
Organism: Homo sapiens
Type: Gene Ontology causal activity model

Activities in causal order:
1. receptor ligand activity, enabled by PENK [direct assay: PMID 37591889]
   occurs in: extracellular region [PMID 36302898]
   part of: sensory perception of itch [PMID 37591889]
   directly positively regulates (+) step 2 (MRGPRX1 G protein-coupled receptor activity) [direct assay: PMID 37591889]
2. G protein-coupled receptor activity, enabled by MRGPRX1 [direct assay: PMID 37591889]
   input: GNAQ [PMID 37591889]
   occurs in: plasma membrane (part of sensory neuron of dorsal root ganglion) [PMID 36302898]
   part of: sensory perception of itch (part of phospholipase C-activating G protein-coupled receptor signaling pathway) [PMID 37591889]
   directly positively regulates (+) step 3 (GNAQ G protein activity) [direct assay: PMID 37591889]
3. G protein activity, enabled by GNAQ [direct assay: PMID 37991948]
   occurs in: plasma membrane [PMID 19001095]
   part of: phospholipase C-activating G protein-coupled receptor signaling pathway [PMID 37991948]
   directly positively regulates (+) step 4 (PLCB3 phosphatidylinositol-4,5-bisphosphate phospholipase C activity) [direct assay: PMID 37991948]
4. phosphatidylinositol-4,5-bisphosphate phospholipase C activity, enabled by PLCB3 [direct assay: PMID 9188725]
   occurs in: cytoplasm [PMID 29122926]
   output: 1D-myo-inositol 1,4,5-trisphosphate(6-) [PMID 9188725]; 1,2-diacyl-sn-glycerol [PMID 9188725]
   part of: phospholipase C-activating G protein-coupled receptor signaling pathway [PMID 20966218]

Gene products: GNAQ, MRGPRX1, PENK, PLCB3